Cefetamet
KEGG drug group DG00579

Class:
- Antibacterial
- DG01710  beta-Lactam antibiotic
- DG01714  Cephalosporin skeleton group
- DG01488  Cephem
- DG01776  Third-generation cephalosporin
- DG01804  Oxyimino beta-lactam

Members:
- D03424  Cefetamet (USAN/INN)
- D01629  Cefetamet pivoxil hydrochloride (JAN)

Comment:
- ATC code: J01DD10
